ML-SA1 compound
Rattus norvegicus, Comparative Toxicogenomics Database, MeSH C000599935

Interactions in context:
- ML-SA1 compound inhibits the reaction [beta-N-methylamino-L-alanine results in increased expression of CASP9 protein] (PMID 31341250)
- ML-SA1 compound inhibits the reaction [beta-N-methylamino-L-alanine results in increased expression of HSPA5 protein] (PMID 31341250)

Effects on cell and tissue processes:
- ML-SA1 compound inhibits the reaction [beta-N-methylamino-L-alanine results in decreased autophagosome-lysosome fusion], in Motor Neurons, Lysosomes (PMID 31341250)
- beta-N-methylamino-L-alanine inhibits the reaction [ML-SA1 compound results in increased calcium ion regulated lysosome exocytosis], in Motor Neurons, Lysosomes (PMID 31341250)
- ML-SA1 compound inhibits the reaction [beta-N-methylamino-L-alanine results in increased positive regulation of neuron death], in Motor Neurons (PMID 31341250)
